Organism: Homo sapiens

Receptors in cell-cell communication lists:
1. CD74 (HLA class II histocompatibility antigen gamma chain): listed by Kirouac 2010

Ligand: macrophage migration inhibitory factor (MIF / glycosylation-inhibiting factor)